Arabidopsis thaliana: enzymatic reactions outside pathways, EC 2.6

Source: AraCyc

Reactions:
- 4-aminobutanoate + glyoxylate <=> succinate semialdehyde + glycine (EC 2.6.1.96; RXN-13328)
   enzyme: Gamma-aminobutyrate transaminase POP2, mitochondrial, encoded by POP2 (AT3G22200.2)
- L-tyrosine + pyruvate <=> 3-(4-hydroxyphenyl)pyruvate + L-alanine (EC 2.6.1.58; RXN3O-4157)
   enzyme: L-tyrosine:pyruvate aminotransferase, encoded by TAA1 (AT1G70560); evidence: PMID 18394996, 18394997. Note: The TAA1 protein is involved in the formation of indole-3-pyruvate, a precursor to indole-3-acetate (IAA), a biologically important auxin that acts as a phytohormone in many plant species [PMID 18394996, 18394997, 15749753]. In vitro assays reveal that this pyridoxal 5'-phosphate (PLP)-dependent aminotransferase can act on a number of different L-amino acids, including L-phenylalaine, L-tyrosine, L-leucine, L-alanine, L-methionine, and L-glutamine using either pyruvate or 2-oxoglutarate as a cosubstrate [PMID 18394996]. However, enzymatic assays, in silico docking experiments, and mutant phenotypic analyses all suggest that L-tryptophan is the in vivo substrate for this enzyme [PMID 18394996, 18394997]. TAA1 has a Km of 0.29 mM and a Vmax of 12.9 μM/min when tested with L-tryptophan and pyruvate [PMID 18394996]. It is unclear whether pyruvate or 2-oxoglutarate is the more biologically relevant cosubstrate for this enzyme. The gene encoding this protein was identified in screens for shade avoidance mutants [PMID 18394996] and mutants with a weak ethylene insensitivity [PMID 18394997] suggesting that the auxin synthesized through a TAA1-mediated pathway is particularly important for the responses to specific environmental and hormonal stimuli. In addition, normal developmental processes, such as embryogenesis, that require proper auxin levels, are disrupted when TAA1 and one or more of its closely related family members (i.e. TAR1 and TAR2) are knocked-out in Arabidopsis plants [PMID 18394997]. This enzyme activity appears to be widely distributed in the plant kingdom, based on the ability of enzymatic extracts from 30 different species distributed among 16 families, to catalyze the formation of IPA in a transaminase reaction. Three species of algae also have this activity.
- 2-oxoglutarate + D-alanine <=> D-glutamate + pyruvate (EC 2.6.1.21; D-ALANINE-AMINOTRANSFERASE-RXN)
   enzyme: D-amino-acid transaminase, chloroplastic, encoded by ADCL (AT5G57850); located in chloroplast; evidence: PMID 15500462, 14745019, 20851095. Note: The protein sequence of aminodeoxychorismate lyase (ADCL) of E. coli (PabC) was used to locate cognate ESTs and isolate the cDNA encoding the ADCL in Arabidopsis thaliana. The functional complementation of an E. coli mutant lacking ADC lyase activity confirmed that the cDNA indeed encoded for a functional enzyme [PMID 15500462]. The complemented enzyme was recombinant expressed in E. coli bearing the ADC synthase gene [PMID 14745019] demonstrating in this coupled assay the formation of p-aminobenzoate (pABA). The dimeric protein was not inhibited by physiological concentrations of folates, pABA, or pABAglucose ester. The plastidal subcellular localization was confirmed by import assays in isolated pea chloroplasts fusing the Arabidopsis ADCL cDNA to the green fluorescent protein (GFP) [PMID 15500462]. The function of this protein and the interaction of its two domains has been further characterized in vitro using recombinant proteins expressed in E.coli [PMID 20851095].
- an aromatic amino acid + 2-oxoglutarate <=> an aromatic 2-oxo-acid + L-glutamate (EC 2.6.1.57; 2.6.1.57-RXN)
   enzyme: aromatic-amino-acid transaminase, encoded by AT1G80360
   enzyme: L-tryptophan--pyruvate aminotransferase 1, encoded by TAA1 (AT1G70560); evidence: PMID 18394996, 18394997. Note: The TAA1 protein is involved in the formation of indole-3-pyruvate, a precursor to indole-3-acetate (IAA), a biologically important auxin that acts as a phytohormone in many plant species [PMID 18394996, 18394997, 15749753]. In vitro assays reveal that this pyridoxal 5'-phosphate (PLP)-dependent aminotransferase can act on a number of different L-amino acids, including L-phenylalaine, L-tyrosine, L-leucine, L-alanine, L-methionine, and L-glutamine using either pyruvate or 2-oxoglutarate as a cosubstrate [PMID 18394996]. However, enzymatic assays, in silico docking experiments, and mutant phenotypic analyses all suggest that L-tryptophan is the in vivo substrate for this enzyme [PMID 18394996, 18394997]. TAA1 has a Km of 0.29 mM and a Vmax of 12.9 μM/min when tested with L-tryptophan and pyruvate [PMID 18394996]. It is unclear whether pyruvate or 2-oxoglutarate is the more biologically relevant cosubstrate for this enzyme. The gene encoding this protein was identified in screens for shade avoidance mutants [PMID 18394996] and mutants with a weak ethylene insensitivity [PMID 18394997] suggesting that the auxin synthesized through a TAA1-mediated pathway is particularly important for the responses to specific environmental and hormonal stimuli. In addition, normal developmental processes, such as embryogenesis, that require proper auxin levels, are disrupted when TAA1 and one or more of its closely related family members (i.e. TAR1 and TAR2) are knocked-out in Arabidopsis plants [PMID 18394997]. This enzyme activity appears to be widely distributed in the plant kingdom, based on the ability of enzymatic extracts from 30 different species distributed among 16 families, to catalyze the formation of IPA in a transaminase reaction. Three species of algae also have this activity.
   enzyme: aromatic-amino-acid transaminase, encoded by ACS12 (AT5G51690); evidence: PMID 12968022. Note: When recombinantly expressed in E. coli, this enzyme was shown not to have ACS activity [PMID 12968022].
- L-ornithine + a 2-oxo carboxylate <=> a proteinogenic amino acid + L-glutamate 5-semialdehyde (EC 2.6.1.13; ORNITHINE--OXO-ACID-AMINOTRANSFERASE-RXN)
   enzyme: ornithine-δ-aminotransferase, encoded by δ-OAT (AT5G46180); located in mitochondrion; evidence: PMID 9576796, 18419821. Note: The Arabidopsis thaliana cDNA of gene δ-OAT has been isolated based on sequence similarity with ornithine-δ-aminotransferases from yeast, mammal, plant and bacterial sequences. OAT activity has been found in extracts from Arabidopsis plants [PMID 9576796], and plants bearing a mutation in the δ-OAT gene have severely reduced levels of OAT activity [PMID 18419821]. Conversely, plants over-expressing this enzyme have elevated levels of OAT activity [PMID 18419821]. Transcriptional analyses of this gene indicate that it is upregulated in young tissue and in response to salt stress [PMID 9576796]. The mitochondrial location of this enzyme and the phenotype of mutant plants suggests that it is not involved in proline biosynthesis, but likely plays a role in arginine catabolism [PMID 18419821].
- L-ornithine + 2-oxoglutarate <=> L-glutamate + L-glutamate 5-semialdehyde (EC 2.6.1.13; ORNITHINE-GLU-AMINOTRANSFORASE-RXN)
   enzyme: ornithine-δ-aminotransferase, encoded by δ-OAT (AT5G46180); located in mitochondrion; evidence: PMID 9576796, 18419821. Note: The Arabidopsis thaliana cDNA of gene δ-OAT has been isolated based on sequence similarity with ornithine-δ-aminotransferases from yeast, mammal, plant and bacterial sequences. OAT activity has been found in extracts from Arabidopsis plants [PMID 9576796], and plants bearing a mutation in the δ-OAT gene have severely reduced levels of OAT activity [PMID 18419821]. Conversely, plants over-expressing this enzyme have elevated levels of OAT activity [PMID 18419821]. Transcriptional analyses of this gene indicate that it is upregulated in young tissue and in response to salt stress [PMID 9576796]. The mitochondrial location of this enzyme and the phenotype of mutant plants suggests that it is not involved in proline biosynthesis, but likely plays a role in arginine catabolism [PMID 18419821].
- L-glutamine + 3-phenyl-2-oxopropanoate <=> 2-oxoglutaramate + L-phenylalanine (EC 2.6.1.64; 2.6.1.64-RXN)
   enzyme: glutamine--phenylpyruvate transaminase, encoded by AT1G80360
- 4-phosphooxy-L-threonine + 2-oxoglutarate <=> (3R)-3-hydroxy-2-oxo-4 phosphooxybutanoate + L-glutamate (EC 2.6.1.52; PSERTRANSAMPYR-RXN)
   enzyme: Phosphoserine aminotransferase 1, chloroplastic, encoded by AT4G35630; evidence: PMID 9881164. Note: Phosphoserine aminotransferase (PSAT) is encoded by a single copy gene in Arabidopsis. The identity of the cDNA clone was confirmed by functional complementation of an E. coli auxotrophic mutant lacking the PSAT locus.
   enzyme: phosphoserine transaminase, encoded by AT2G17630
